undecanal
Rattus norvegicus, Comparative Toxicogenomics Database, MeSH C479548

Effects on cell and tissue processes:
- [linsidomine results in increased lipid catabolic process] which results in increased abundance of undecanal, in Myocytes, Cardiac, Cells, Cultured (PMID 28086193)
